# S-layer protein
KEGG ortholog K12544
Symbol: rsaA
